EC 2.4.1.257: GDP-Man:Man2GlcNAc2-PP-dolichol alpha-1,6-mannosyltransferase (BRENDA)
Reaction: GDP-alpha-D-mannose + alpha-D-Man-(1->3)-beta-D-Man-(1->4)-beta-D-GlcNAc-(1->4)-alpha-D-GlcNAc-diphosphodolichol = GDP + alpha-D-Man-(1->3)-[alpha-D-Man-(1->6)]-beta-D-Man-(1->4)-beta-D-GlcNAc-(1->4)-alpha-D-GlcNAc-diphosphodolichol
Class: Transferases > Glycosyltransferases > Hexosyltransferases
Synonyms: Alg2, Alg2 mannosyltransferase, Alg2 MTase, More, MTase, scAlg2
KEGG pathways: N-Glycan biosynthesis; Various types of N-glycan biosynthesis
MetaCyc pathways: protein N-glycosylation initial phase (eukaryotic)
BRENDA pathways: dolichyl-diphosphooligosaccharide biosynthesis

Gao, X.D.; Nishikawa, A.; Dean, N. Physical interactions between the Alg1, Alg2, and Alg11 mannosyltransferases of the endoplasmic reticulum (2004), Glycobiology, 14, 559-570.
Organisms: Saccharomyces cerevisiae
Localisation: endoplasmic reticulum physical interactions between the Alg1, Alg2, and Alg11 mannosyltransferases
Names used: Alg2 mannosyltransferase

O'Reilly, M.K.; Zhang, G.; Imperiali, B. In vitro evidence for the dual function of Alg2 and Alg11: essential mannosyltransferases in N-linked glycoprotein biosynthesis (2006), Biochemistry, 45, 9593-9603.
Organisms: Saccharomyces cerevisiae
Protein: ALG2 (P43636)
Natural substrates and products: GDP-alpha-D-mannose + D-Man-alpha-(1->3)-D-Man-beta-(1->4)-D-GlcNAc-beta-(1->4)-D-GlcNAc-diphosphodolichol -> GDP + D-Man-alpha-(1->3)-[D-Man-alpha-(1->6)]-D-Man-beta-(1->4)-D-GlcNAc-beta-(1->4)-D-GlcNAc-diphosphodolichol (the biosynthesis of asparagine-linked glycoproteins utilizes a dolichylpyrophosphate-linked glycosyl donor, which is assembled by the series of membrane-bound glycosyltransferases that comprise the dolichol pathway. Alg2 carries out an alpha1,3-mannosylation of D-Man-beta-(1-4)-D-GlcNAc-beta-(1-4)-D-GlcNAc-diphosphodolichol, followed by an alpha1,6-mannosylation, to form the first branched pentasaccharide intermediate of the dolichol pathway)
Substrates and products: GDP-alpha-D-mannose + D-Man-alpha-(1->3)-D-Man-beta-(1->4)-D-GlcNAc-beta-(1->4)-D-GlcNAc-diphosphodolichol -> GDP + D-Man-alpha-(1->3)-[D-Man-alpha-(1->6)]-D-Man-beta-(1->4)-D-GlcNAc-beta-(1->4)-D-GlcNAc-diphosphodolichol (Alg2 carries out an alpha1,3-mannosylation of D-Man-beta-(1-4)-D-GlcNAc-beta-(1-4)-D-GlcNAc-diphosphodolichol, followed by an alpha1,6-mannosylation, to form the first branched pentasaccharide intermediate of the dolichol pathway); Alg2 shows no activity with D-Man-beta-(1-4)-D-GlcNAc-beta-(1-4)-D-GlcNAc-diphosphodolichol
Localisation: membrane
Variants: E335A (significant lower level of product formation); E335A/E343A (significant lower level of product formation, identical to that of the E335A mutant); E343A (no activity)
pH optimum: 7.2 (assay at)
Temperature optimum: 37 °C (assay at)
Cloning: overexpression in Escherichia coli. Two Alg2 constructs are expressed and isolated, one with the N-terminal TRX domain and C-terminal His and V5 epitope tags and the other with only an N-terminal His tag
Names used: Alg2

Kämpf, M.; Absmanner, B.; Schwarz, M.; Lehle, L. Biochemical characterization and membrane topology of Alg2 from Saccharomyces cerevisiae as a bifunctional alpha1,3- and 1,6-mannosyltransferase involved in lipid-linked oligosaccharide biosynthesis (2009), J. Biol. Chem., 284, 11900-11912.
Organisms: Saccharomyces cerevisiae
Protein: ALG2 (P43636)
Natural substrates and products: GDP-alpha-D-mannose + D-Man-alpha-(1->3)-D-Man-beta-(1->4)-D-GlcNAc-beta-(1->4)-D-GlcNAc-diphosphodolichol -> GDP + D-Man-alpha-(1->3)-[D-Man-alpha-(1->6)]-D-Man-beta-(1->4)-D-GlcNAc-beta-(1->4)-D-GlcNAc-diphosphodolichol (in eukaryotes, biosynthesis of N-glycans starts with the assembly of the common core oligosaccharide precursor Glc3Man9 GlcNAc2-PP-Dol, the glycan moiety of which is subsequently transferred onto selected Asn-Xaa-(Ser/Thr) acceptor sites of the nascent polypeptide chain by the oligosaccharyl-transferase complex)
Substrates and products: GDP-alpha-D-mannose + D-Man-alpha-(1->3)-D-Man-beta-(1->4)-D-GlcNAc-beta-(1->4)-D-GlcNAc-diphosphodolichol -> GDP + D-Man-alpha-(1->3)-[D-Man-alpha-(1->6)]-D-Man-beta-(1->4)-D-GlcNAc-beta-(1->4)-D-GlcNAc-diphosphodolichol (Alg2 is able to catalyze both the addition of the alpha1,3- and alpha1,6-linked mannose residue to Man1GlcNAc2-PP-Dol, forming Man2GlcNAc2-PP-Dol (cf. EC 2.4.1.132) and subsequently to Man3GlcNAc2-PP-Dol)
Localisation: membrane
Post-translational modification: no glycoprotein
Variants: D203A (mutation has no influence on Alg2 function); D248A (mutation has no influence on Alg2 function); E264A (mutation has no influence on Alg2 function); E335A (mutant has some residual activity); E343A (inactive mutant enzyme); G337A (mutation has no influence on Alg2 function); G337E (nonfunctional enzyme variant); G337R (nonfunctional enzyme variant); G338A (mutation has no influence on Alg2 function); H336A (mutation has no influence on Alg2 function); K206A (mutation has no influence on Alg2 function); K210A (mutation has no influence on Alg2 function); K229A (mutation has no effect on growth and glycosylation); K230A (mutation causes loss of Alg2 activity); K251A (mutation has no influence on Alg2 function); mutational analysis of Alg2 and identification of amino acids required for its activity. None of the four domains (predicted as transmembrane-spanning helices) is essential for transferase activity because truncated Alg2 variants can exert their function as long as Alg2 is associated with the endaplasmic reticulum by either its N- or C-terminal hydrophobic regions; N231A (mutation has no effect on growth and glycosylation); N392A (mutation has no influence on Alg2 function); P192A (mutation has no influence on Alg2 function); P359A (mutation has no influence on Alg2 function)
pH optimum: 6 (assay at)
Temperature optimum: 26 °C (assay at)
Names used: Alg2; Alg2 mannosyltransferase

Li, S.-T.; Wang, N.; Xu, X.-X.; Fujita, M.; Nakanishi, H.; Kitajima, T.; Dean, N.; Gao, X.-D. Alternative routes for synthesis of N-linked glycans by Alg2 mannosyltransferase (2018), FASEB J., 32, 2492-2506 .
Organisms: Saccharomyces cerevisiae, Saccharomyces cerevisiae ATCC 204508
Protein: ALG2 (P43636) [Saccharomyces cerevisiae, Saccharomyces cerevisiae ATCC 204508]
Natural substrates and products: GDP-alpha-D-mannose + alpha-D-Man-(1->3)-beta-D-Man-(1->4)-beta-D-GlcNAc-(1->4)-alpha-D-GlcNAc-diphosphodolichol -> GDP + alpha-D-Man-(1->3)-[alpha-D-Man-(1->6)]-beta-D-Man-(1->4)-beta-D-GlcNAc-(1->4)-alpha-D-GlcNAc-diphosphodolichol [Saccharomyces cerevisiae, Saccharomyces cerevisiae ATCC 204508]
Substrates and products: 2 GDP-alpha-D-mannose + beta-D-Man-(1->4)-beta-D-GlcNAc-(1->4)-GlcNAc-PP-phytanyl -> 2 GDP + alpha-D-Man-(1->3)[alpha-D-Man-(1->6)]-beta-D-Man-(1->4)-beta-D-GlcNAc-(1->4)-alpha-D-GlcNAc-PP-phytanyl (synthesis of acceptor phytanyl oligosaccharide, Man1Gn2-PPhy, from beta-D-GlcNAc-(1->4)-GlcNAc-PP-phytanyl (Gn2-PPhy) using yeast Alg1. Recombinant scAlg2 transfers 2 Man residues to the beta1,4-Man of the Man1Gn2-PPhy substrate with alpha1,6 and alpha1,3-linkages, yielding alpha-D-Man-(1->3)[alpha-D-Man-(1->6)]-beta-D-Man-(1->4)-beta-D-GlcNAc-(1->4)-alpha-D-GlcNAc-PP-phytanyl) [Saccharomyces cerevisiae]; unique bifunctionality of Alg2 during lipid-linked oligosaccharide (LLO) synthesis [Saccharomyces cerevisiae, Saccharomyces cerevisiae ATCC 204508]
Metals and ions: Mg2+ (required) [Saccharomyces cerevisiae]
Function: malfunction (cells deleted for ALG2 are inviable. Mutant alg2 alleles display intraallelic complementation) [Saccharomyces cerevisiae]; metabolism (the fourth and fifth steps of lipid-linked oligosaccharide (LLO) synthesis are catalyzed by Alg2, an unusual mannosyltransferase (MTase) with two different MTase activities) [Saccharomyces cerevisiae]; the conserved C-terminal EX7E motif, N-terminal cytosolic tail, and 3G-rich loop motifs in Alg2 play crucial roles for these activities, both in vitro and in vivo. Alg2 immunoprecipitates from extracts of yeast microsomal membranes also displays both alpha1,3- and alpha1,6-mannosyltransferase (MTase) activities. The conserved Val62 residue is required for yeast Alg2 function. The first E (E335) and His-336 are partially required for alpha1,6-mannosylation, and importance of both E335 and E343 of the EX7E domain for Alg2 function in vivo. Identification of three conserved G-rich motifs in scAlg2, located in the N-terminal cytosolic short tail, in the middle of Alg2, and in the C-terminal domain. Residues G17, G19, and G20 are within the N-terminal cytosolic tail of Alg2, importance of this domain for Alg2 function [Saccharomyces cerevisiae]; physiological function (asparagine (N)-linked glycosylation requires the ordered, stepwise synthesis of lipid-linked oligosaccharide (LLO) precursor Glc3Man9GlcNAc2-diphosphate-dolichol (Glc3Man9Gn2-PDol) on the endoplasmic reticulum. The fourth and fifth steps of LLO synthesis are catalyzed by Alg2, an unusual mannosyltransferase (MTase) with two different MTase activities. Alg2 adds both an alpha1,3- and alpha1,6-mannose onto ManGlcNAc2-PDol to form the trimannosyl core Man3GlcNAc2-PDol. Alg2-dependent Man3GlcNAc2-PDol production relies on net-neutral lipids with a propensity to form bilayers) [Saccharomyces cerevisiae]
Localisation: endoplasmic reticulum [Saccharomyces cerevisiae]; membrane [Saccharomyces cerevisiae]; microsome [Saccharomyces cerevisiae]
Variants: E335A (site-directed mutagenesis, Trx-scAlg2E335A produces only no final product and only 32% of intermediate Man2Gn2 compared to wild-type enzyme) [Saccharomyces cerevisiae]; E343A (site-directed mutagenesis, inactive mutant) [Saccharomyces cerevisiae]; F337A (site-directed mutagenesis, Trx-scAlg2F337A produces 26% Man3Gn2 product compared to wild-type enzyme) [Saccharomyces cerevisiae]; G377R (site-directed mutagenesis, a temperature-sensitive alg2-1 mutant containing a single missense mutation, catalytically inactive) [Saccharomyces cerevisiae]; H336A (site-directed mutagenesis, Trx-scAlg2H336A produces 8% Man3Gn2 product compared to wild-type enzyme) [Saccharomyces cerevisiae]; site-directed mutagenesis of conserved EX7E motif. Trx-scAlg2E335A, mutated in the first E, has significantly decreased activity, producing no final product and only 32% of intermediate Man2Gn2. Trx-scAlg2E343A, mutated in the second E, has no detectable activity. The intervening amino acids of the EX7E are also important, though less than either E335 or E343. Trx-scAlg2H336A and Trx-scAlg2F337A produce 8% and 26% of Man3Gn2 product, respectively, compared to wild-type. Cells deleted for ALG2 are inviable, a plasmid shuffling technique is used to measure complementation. Mutant alg2 alleles display intraallelic complementation. Mutations (changed to proline) in five of the glycines (G19, G20, G256, G357, G358) result in complete loss of activity, while two of them (G17, G257) are significantly decreased [Saccharomyces cerevisiae]; V62G (site-directed mutagenesis, Trx-scAlg2V62G produces 25% Man3Gn2 product compared to wild-type enzyme. The HA-tagged mutant allele (3HAscAlg2V62G) fails to complement the lethality of the alg2DELTA LSY2 when grown on 5-FOA) [Saccharomyces cerevisiae]
pH optimum: 6 (assay at) [Saccharomyces cerevisiae]
Temperature optimum: 30 °C (assay at) [Saccharomyces cerevisiae]
Cloning: gene ALG2, cloning from Saccharomyces cerevisiae strain W303a, recombinant expression of wild-type and mutant N-terminal thioredoxin (Trx)-His6-tagged enzymes in Escherichia coli strain DE3 [Saccharomyces cerevisiae]
Purification: recombinant N-terminal thioredoxin (Trx)-His6-tagged wild-type and mutant ALG2s from Escherichia coli strain DE3 membranes, preparation of proteoliposomes [Saccharomyces cerevisiae]
Names used: Alg2 [Saccharomyces cerevisiae]; Alg2 mannosyltransferase [Saccharomyces cerevisiae]; Alg2 MTase [Saccharomyces cerevisiae]; see also EC 2.4.1.132 [Saccharomyces cerevisiae]; MTase [Saccharomyces cerevisiae]; scAlg2 [Saccharomyces cerevisiae]

Ramirez, A.S.; Boilevin, J.; Lin, C.W.; Ha Gan, B.; Janser, D.; Aebi, M.; Darbre, T.; Reymond, J.L.; Locher, K.P. Chemo-enzymatic synthesis of lipid-linked GlcNAc2Man5 oligosaccharides using recombinant Alg1, Alg2 and Alg11 proteins (2017), Glycobiology, 27, 726-733 .
Organisms: Homo sapiens
Protein: ALG2 (Q9H553)
Natural substrates and products: GDP-alpha-D-mannose + alpha-D-Man-(1->3)-beta-D-Man-(1->4)-beta-D-GlcNAc-(1->4)-alpha-D-GlcNAc-diphosphodolichol -> GDP + alpha-D-Man-(1->3)-[alpha-D-Man-(1->6)]-beta-D-Man-(1->4)-beta-D-GlcNAc-(1->4)-alpha-D-GlcNAc-diphosphodolichol
Substrates and products: chemo-enzymatic synthesis of lipid-linked GlcNAc2Man5 oligosaccharides using recombinant Alg1, Alg2 and Alg11 proteins. Comparison to the reaction of dolichyl-diphosphooligosaccharide-protein glycosyltransferase subunit STT3A (EC 2.4.99.18)
Localisation: endoplasmic reticulum
Variants: chemo-enzymatic synthesis of lipid-linked GlcNAc2Man5 oligosaccharides using recombinant Alg1 (from yeast, EC 2.4.1.142), Alg2, and Alg11 (from yeast, EC 2.4.1.131) proteins, chemo-enzymatic synthesis strategy to extend the glycan moiety of synthetic LLO analogues to Dol-PP-GlcNAc2Man5, method, overview
pH optimum: 7.5 (assay at)
Temperature optimum: 25 °C (assay at)
Cloning: gene ALG2, transient recombinant expression of N-terminally His10-YFP tagged enzyme in HEK-293 cells
Purification: recombinant N-terminally His10-YFP tagged enzyme from HEK-293 cells by solubilization from membranes with detergent, nickel affinity chromatography, and gel filtration
Names used: Alg2